BRF1 (BRF1 general transcription factor IIIB subunit)
Homo sapiens, OmniPath curated transcription factor targets

Targets, with the resources that list them (31):
- ZNF280B (zinc finger protein 280B): ENCODE-proximal
- PRAME (PRAME nuclear receptor transcriptional regulator): ENCODE-proximal
- AIF1L (allograft inflammatory factor 1 like): ENCODE-proximal
- MAPK1 (mitogen-activated protein kinase 1): ENCODE-proximal
- LAMC3 (laminin subunit gamma 3): ENCODE-proximal
- ABL1 (ABL proto-oncogene 1, non-receptor tyrosine kinase): ENCODE-proximal
- BCR (BCR activator of RhoGEF and GTPase): ENCODE-proximal
- ANKRD30BL (ankyrin repeat domain 30B like): ENCODE-proximal
- SNAP29 (synaptosome associated protein 29): ENCODE-proximal
- PDE4DIP (phosphodiesterase 4D interacting protein): ENCODE-proximal
- ZNF718 (zinc finger protein 718): ENCODE-proximal
- NUP214 (nucleoporin 214): ENCODE-proximal
- TRIM48 (tripartite motif containing 48): ENCODE-proximal
- SEC22B (SEC22 homolog B, vesicle trafficking protein): ENCODE-proximal
- FANK1 (fibronectin type III and ankyrin repeat domains 1): ENCODE-proximal
- FIBCD1 (fibrinogen C domain containing 1): ENCODE-proximal
- IGLL5 (immunoglobulin lambda like polypeptide 5): ENCODE-proximal
- PPIL2 (peptidylprolyl isomerase like 2): ENCODE-proximal
- YPEL1 (yippee like 1): ENCODE-proximal
- SERPIND1 (serpin family D member 1): ENCODE-proximal
- PI4KA (phosphatidylinositol 4-kinase alpha): ENCODE-proximal
- TOP3B (DNA topoisomerase III beta): ENCODE-proximal
- ZNF595 (zinc finger protein 595): ENCODE-proximal
- YDJC (YdjC chitooligosaccharide deacetylase homolog): ENCODE-proximal
- RSPH14 (radial spoke head 14 homolog): ENCODE-proximal
- NBPF1 (NBPF member 1): ENCODE-proximal
- RAB36 (RAB36, member RAS oncogene family): ENCODE-proximal
- ZNF280A (zinc finger protein 280A): ENCODE-proximal
- CCDC116 (coiled-coil domain containing 116): ENCODE-proximal
- SDF2L1 (stromal cell derived factor 2 like 1): ENCODE-proximal
- MED15 (mediator complex subunit 15): ENCODE-proximal
